# NOD2
Type: protein
Organism: Homo sapiens
Identifier: Q9HC29
Protein name: Nucleotide-binding oligomerization domain-containing protein 2

Curated causal relations that act on it:
1. HSP90AA1 (Heat shock protein HSP 90-alpha) stabilizes NOD2 by binding.
  Evidence (PMID 23019338; Homo sapiens): Nod2 is constitutively associated with a chaperone protein, Hsp90, which is required for Nod2 stability and protects Nod2 from degradation.
2. HSP90AB1 (Heat shock protein HSP 90-beta) stabilizes NOD2 by binding.
  Evidence (PMID 23019338; Homo sapiens): Nod2 is constitutively associated with a chaperone protein, Hsp90, which is required for Nod2 stability and protects Nod2 from degradation.
3. HSPA1A (Heat shock 70 kDa protein 1A) stabilizes NOD2 by binding.
  Evidence (PMID 24790089; Homo sapiens): The molecular chaperone HSP70 binds to and stabilizes NOD2, an important protein involved in Crohn disease.
4. HSPA1B (Heat shock 70 kDa protein 1B) stabilizes NOD2 by binding.
  Evidence (PMID 24790089; Homo sapiens): The molecular chaperone HSP70 binds to and stabilizes NOD2, an important protein involved in Crohn disease.
5. muramyl dipeptide (small molecule) up-regulates the activity of NOD2 by binding.
  Evidence (PMID 23275943; Homo sapiens, HT-29 cell): MDP can activate several immune signaling pathways, including the NOD2-dependent pathway, through a specific interaction between NOD2 and MDP, resulting in nuclear factor-κB (NF-κB) activation.
6. IFNG (Interferon gamma) increases the expression of NOD2 by transcriptional regulation (indirect).
  Evidence (PMID 18647246; Homo sapiens, BEAS-2B/BBM cell): NOD2, toll-like receptor 4 (TLR4) and the adapter protein receptor-interacting protein 2 (RIP2) are induced by tumor-necrosis factor-alpha (TNF-alpha) and interferon-gamma (IFN-gamma) in the bronchial epithelial cell line BEAS-2B.
7. TNF (Tumor necrosis factor) increases the expression of NOD2 by transcriptional regulation (indirect).
  Evidence (PMID 18647246; Homo sapiens): NOD2, toll-like receptor 4 (TLR4) and the adapter protein receptor-interacting protein 2 (RIP2) are induced by tumor-necrosis factor-alpha (TNF-alpha) and interferon-gamma (IFN-gamma) in the bronchial epithelial cell line BEAS-2B.